Pathway: GMP biosynthesis
Organism: Neisseria gonorrhoeae (strain NCCP11945)

Class: Purine metabolism

Sub-pathway: GMP from XMP (L-Gln route)
Step 1 of 1: GMP synthase [glutamine-hydrolyzing], gene guaA (NGK_2643), UniProt B4RJH7, EC 6.3.5.2
  XMP + L-glutamine + ATP + H2O = GMP + L-glutamate + AMP + diphosphate + 2 H(+) [RHEA:11680]
  Function: Catalyzes the synthesis of GMP from XMP.
  Evidence for the pathway: by sequence model
